# FAM178B
Organism: Homo sapiens
Identifier: Q8IXR5
Protein name: Protein FAM178B

Regulation collected from pathway and interaction resources:
1. AR (Androgen receptor) regulates transcription of FAM178B [HTRIdb; PMID 20610535]
2. FOXP3 (Forkhead box protein P3) regulates transcription of FAM178B [HTRIdb; PMID 20554955]

Intercellular roles and location: intracellular